DUMP biosynthesis in Thermococcus kodakarensis (strain ATCC BAA-918 / JCM 12380 / KOD1) (Pyrococcus kodakaraensis (strain KOD1))

Class: Pyrimidine metabolism

Sub-pathway: dUMP from dCTP (dUTP route)
Step 1 of 2: dCTP deaminase, gene dcd (TK1414), UniProt Q5JH10, EC 3.5.4.13
  dCTP + H2O + H(+) = dUTP + NH4(+) [RHEA:22680]
  Function: Catalyzes the deamination of dCTP to dUTP.
  Evidence for the pathway: by sequence model
